NAD biosynthetic pathways from nicotinamde and nicotinic acid in yeast, invertebrates, and mammals
From Heterochromatin Islands to the NAD World: A Hierarchical View of Aging Through the Functions of Mammalian Sirt1 and Systemic NAD Biosynthesis. Shin-ichiro Imai. Biochim Biophys Acta. ;1790(10):997-1004. PMC2743781, F3

NAD biosynthetic pathways from nicotinamde and nicotinic acid in yeast, invertebrates, and mammals. (A) The NAD biosynthetic pathways in the budding yeast Saccharomyces cerevisiae and invertebrates, such as C. elegans and Drosophila. Steps from nicotinamide to NAD are shown with grey arrows. Pnc1, Npt1, Nma1 and Nma2, and Qns1 are nicotinamidase, nicotinic acid phosphoribosyltransferase, nicotinic acid mononucleotide adenylyltransferase 1 and 2, and NAD synthetase, respectively. Only Sir2 is shown as a representative NAD-dependent protein deacetylase. NaMN, nicotinic acid mononucleotide. (B) The NAD biosynthetic pathways in mammals. The de novo pathway from tryptophan and the NAD biosynthetic pathway from nicotinic acid are evolutionarily conserved, while the NAD biosynthetic pathway from nicotinamide (grey arrows) is vertebrate-specific and mediated by Nampt and Nmnat. Nicotinamide is the main precursor for NAD biosynthesis in mammals. While multiple enzymes break NAD into nicotinamide and ADP-ribose, only Sirt1 is shown here. NMN, nicotinamide mononucleotide.

Text mining of the figure suggests these Homo sapiens genes: NMNAT2, NMNAT1, NMNAT3, NAMPT
